N1b-N1d:*+*-C1a+O3a:C1a+C8y-C1a+C8y
KEGG reaction class RC00908 (atom-type changes at the reaction centre, the different atoms and the matched atoms)

## Substrate-product pairs
* N,N-Dimethylaniline N-oxide / N-Methylaniline

## Reactions
* N,N-Dimethylaniline N-oxide <=> N-Methylaniline + Formaldehyde (R03345)
